Succinate dehydrogenase [ubiquinone] flavoprotein subunit B, mitochondrial (sdha-b, UniProt Q801S2); also called Flavoprotein subunit of complex II B, Fp

Organism: Saccharomyces cerevisiae S288C
EC: 1.3.5.1, 1.1.5.-
General function: tricarboxylic acid cycle
Specific function: Flavoprotein (FP) subunit of succinate dehydrogenase (SDH) that is involved in complex II of the mitochondrial electron transport chain and is responsible for transferring electrons from succinate to ubiquinone (coenzyme Q).

Pathways
Citric Acid Cycle (PW000952)

Gene Ontology
Function: succinate dehydrogenase (ubiquinone) activity; respiratory electron transport chain; succinate metabolic process; flavin adenine dinucleotide binding; tricarboxylic acid cycle; mitochondrial inner membrane